Participants:
- progesterone: CHEBI:17026; formula C21H30O2, charge 0; SMILES CC(=O)[C@H]1CC[C@H]2[C@@H]3CCC4=CC(=O)CC[C@]4(C)[C@H]3CC[C@]12C
- reduced [NADPH--hemoprotein reductase]: GENERIC:11964; reactive part FMNH2 (CHEBI:57618)
- O2 [dioxygen]: CHEBI:15379; formula O2, charge 0; SMILES O=O
- 15alpha-hydroxyprogesterone: CHEBI:79866; formula C21H30O3, charge 0; SMILES CC(=O)[C@H]1C[C@H](O)[C@H]2[C@@H]3CCC4=CC(=O)CC[C@]4(C)[C@H]3CC[C@@]21C
- oxidized [NADPH--hemoprotein reductase]: GENERIC:11965; reactive part FMN (CHEBI:58210)
- H2O [water]: CHEBI:15377; formula H2O, charge 0; SMILES O
- H(+) [hydron]: CHEBI:15378; formula H, charge 1; SMILES [H+]
Reaction SMILES (left to right): [H][C@@]12CCC3=CC(=O)CC[C@]3(C)[C@@]1([H])CC[C@]1(C)[C@@H](C(C)=O)CC[C@@]21[H].CC1=C(C)C=C2C(=C1)NC1=C(NC(=O)NC1=O)N2C[C@H](O)[C@H](O)[C@H](O)COP(=O)([O-])[O-].O=O>>[H][C@]12CC[C@]3(C)[C@@H](C(C)=O)C[C@H](O)[C@@]3([H])[C@]1([H])CCC1=CC(=O)CC[C@@]12C.CC1=C(C)C=C2C(=C1)/N=C1/C(=O)[N-]C(=O)N=C1N2C[C@H](O)[C@H](O)[C@H](O)COP(=O)([O-])[O-].[H]O[H].[H+]
Status: approved, chemically balanced.

Literature: PMID:2703500

These participants make up RHEA:83163: progesterone + reduced [NADPH--hemoprotein reductase] + O2 = 15alpha-hydroxyprogesterone + oxidized [NADPH--hemoprotein reductase] + H2O + H(+)
Gene Ontology function: GO:0008388 steroid 15-alpha-hydroxylase activity
Specific form of: a steroid + reduced [NADPH--hemoprotein reductase] + O2 = a 15alpha-hydroxy steroid + oxidized [NADPH--hemoprotein reductase] + H2O + H(+) (RHEA:83179)
